Text mining of the figure suggests these Homo sapiens genes: CBL, SHMT1, MTR, MTRR, MTHFR, CBS, CTH
Text mining of the figure suggests these Mus musculus genes: fa, Cbl, Shmt1, thf, Mtr, Mtrr, Mthfr, Rf, Cle, Cbs, Cth, pn

Caption: B-vitamins, one carbon metabolism and related pathways. Folate cycle enzymes annotated in green boxes: MTHFR, 5,10-methylenetetrahydrofolate reductase; SHMT1, serine hydroxymethyltransferase. Methionine cycle enzymes annotated in red boxes: MTR, methionine synthase; MTRR, methionine synthase reductase. Transsulphuration pathway enzymes annotated in grey boxes: CBS, cystathionine β-synthase; CTH, cystathionine Υ-lyase. Propionate pathway enzyme annotated in blue box: MUT, methylmalonyl-CoA mutase. Tricarboxylic acid cycle enzymes in white boxes: KGDH, α-ketoglutarate dehydrogenase; PDH, pyruvate dehydrogenase; SHMT1, serine hydroxymethyltransferase. Vitamin B1 cofactors annotated in purple circles: B1, thiamine; TPP, thiamine pyrophosphate. Vitamin B2 cofactors annotated in yellow circles: RF, riboflavin; FMN, flavin mononucleotide; FAD, flavin adenine dinucleotide. Vitamin B6 cofactors annotated in blue circles: PN, pyridoxine; PM, pyridoxamine; PL, pyridoxal; PLP, pyridoxal 5′-phosphate; PA, 4-pyridoxic acid. Vitamin B12 cofactors annotated in orange circles: CNCbl, cyanocobalamin; MeCbl, methylcobalamin; AdoCbl, adenosylcobalamin. White circle: Cbl, cobalamin intermediate. Key 1C-related amines annotated in red text: Cth, cystathionine; TMG, trimethylglycine; DMG, dimethylglycine; MG, methylglycine. Folate cycle substrates: FA, folic acid; DHF, dihydrofolate; THF, tetrahydrofolate; fTHF, 10-formyltetrahydrofolate; CH = THF, 5,10-methenyltetrahydrofolate; CH2THF, 5,10-methylenetetrahydrofolate; mTHF, 5-methyltetrahydrofolate. Methionine cycle substrates: Met, methionine, SAM, S-adenosylmethionine; SAH, S-adenosylhomocysteine; Hcy, homocysteine; Gly, glycine; Ser, serine. Transsulphuration pathway substrate: Cys, cysteine. Tricarboxylic acid cycle substrate: α-KG, α-ketoglutarate. Solid arrows demonstrate flux through metabolic pathways. Dotted arrows demonstrate interconversion and interaction of B-vitamin species with metabolic pathways.
Paper: Comprehensive and quantitative profiling of B vitamins and related compounds in the mammalian liver. Juan Xu, et al. J Chromatogr B Analyt Technol Biomed Life Sci. 2020 Jan 1;1136:121884. PMC6961113, F1
Pathway figure: B-vitamins, one carbon metabolism and related pathways
